Biotransformation rule bt0011: monosubstituted Benzenoid -> Add o-OH (EAWAG-BBD)

substituted Pyridine -> Add o-OH
Aerobic Likelihood: Neutral
EAWAG-BBD Reaction(s):
- Phenylacetate + NADH + O2 => 2-Hydroxyphenylacetate (Oc1ccccc1CC([O-])=O) + NAD+ + OH-; catalysed by phenylacetate hydroxylase (EC 1.14.14.-); reference: Cox HH, Faber BW, Van Heiningen WN, Radhoe H, Doddema HJ, Harder W. Appl Environ Microbiol (1996) 62(4): 1471-4.
- Toluene (Cc1ccccc1) + NADH + O2 => 2-Hydroxytoluene (Cc1ccccc1O) + NAD+ + OH-; catalysed by toluene 2-monooxygenase (EC 1.14.13.-); reference: Shields MS, Reagin MJ, Gerger RR, Campbell R, Somerville C. Appl Environ Microbiol (1995) 61(4): 1352-6.
Similarities:
bt0012: monosubstituted Benzenoid --> Add m-OH
bt0013: monosubstituted Benzenoid --> Add p-OH
bt0014: 1-Hydroxy-2-unsubstituted aromatic --> 1,2-Dihydroxyaromatic
bt0375: 1-unsubstituted Furan derivative --> 1-Hydroxyfuran derivative
Enzymes whose known reactions match this rule in silico (enviLink):  (EC 1.14.13.-); toluene 2-monooxygenase (EC 1.14.13.243); phenylacetate hydroxylase (EC 1.14.14.-); 6-hydroxynicotinate dehydrogenase (EC 1.17.3.3); 6-hydroxypseudooxynicotine dehydrogenase (EC 1.5.99.14).